Pathway figure: cGAS- Stimulator of Interferon Genes Signaling in Central Nervous System Disorders
Paper: cGAS- Stimulator of Interferon Genes Signaling in Central Nervous System Disorders. Fengjuan Li, et al. Aging Dis. 2021 Oct;12(7):1658-1674. PMC8460300, F3

Caption: cGAS-STING signaling pathway in CNS disorders. cGAS-STING signaling pathway is involved in neuroinflammation in various CNS disorders such as ischemic stroke, SAH, TBI, AD, and PD. These markers are expressed predominantly in microglia and play different roles depending on the type of disease. This axis acts as a contributing factor to the production of type I IFNs and inflammatory cytokines and promotes microglial phagocytosis. It may also lead to secondary injury and aggravate the pathological progression of CNS disorders.
